LSM12 (Homo sapiens): relations recorded in Comparative Toxicogenomics Database
Pathway Commons computed the links between genes from records about chemicals. Many just mean that two genes share a chemical or a treatment in the cited papers.

LSM12 has its state changed by ABCC1 [PMID 12018890, 23052202, 26598702]; AQP9 [PMID 15336539, 16968895, 19100828, 23563754, 25953102, 26598702]; CSF3 [PMID 22940758, 26598702]; SLC2A1 [PMID 17064664, 26598702].
LSM12 is affected by Arsenic Trioxide [PMID 26598702]; FR900359 [PMID 37730182]; acrolein [PMID 32699268]; alpha-pinene [PMID 32699268]; atrazine [PMID 22378314]; benzo[a]pyrene [PMID 30157460]; benzo[e]pyrene [PMID 30157460]; bisphenol A [PMID 33376534]; cadmium atom [PMID 35301059]; caffeine [PMID 35688186]; cisplatin [PMID 27594783]; doxorubicin [PMID 29803840]; ivermectin [PMID 32959892]; methapyrilene [PMID 30157460]; ozone [PMID 32699268]; potassium chromate [PMID 22714537]; sodium arsenite [PMID 30528433]; thimerosal [PMID 27188386]; volatile organic compound [PMID 32699268].